# O-demethylpuromycin O-methyltransferase
EC 2.1.1.38
Class: Transferases > Transferring one-carbon groups > Methyltransferases
Systematic name: S-adenosyl-L-methionine:O-demethylpuromycin O-methyltransferase
Also called: O-demethylpuromycin methyltransferase

Reaction:
- S-adenosyl-L-methionine + O-demethylpuromycin = S-adenosyl-L-homocysteine + puromycin

Reactions in KEGG:
- N-Acetyl-O-demethylpuromycin + S-Adenosyl-L-methionine <=> N-Acetylpuromycin + S-Adenosyl-L-homocysteine (R05676)
- S-Adenosyl-L-methionine + O-Demethylpuromycin <=> S-Adenosyl-L-homocysteine + Puromycin (R03633)

Substrates:
- S-adenosyl-L-methionine; O-demethylpuromycin

Products:
- S-adenosyl-L-homocysteine; puromycin

Pathways:
- Biosynthesis of various antibiotics (map00998)
- Metabolic pathways (map01100)
- Biosynthesis of secondary metabolites (map01110)

Comment:
- Puromycin is the antibiotic derived from N6-dimethyladenosine by replacing the 3'-hydroxy group with an amino group and acylating this with 4-O-methyltyrosine.

Orthologs:
- O-demethylpuromycin O-methyltransferase (dmpM, K12635)

History:
- EC 2.1.1.38 created 1972

References:
- Rao MM et al. Biosynthesis of puromycin in Streptomyces alboniger. Enzymatic methylation of O-demethylpuromycin. J Biol Chem 244:112-8 (1969) PMID:5773275
